Relations between molecules in a Homo sapiens pathway from INOH.
These relations were computed from reaction records, so a cited paper may support only one of the underlying steps. Where INOH names a whole class, such as kinases, every member is listed, tested or not.

lipopolysaccharide affects CD14 [PMID 10223745, 10975854, 12057914, 12176910, 14609719, 15135313 and 15 more]; LBP [PMID 14609719, 20699433, 35811015]; LY96 [PMID 14609719, 26037075]; TLR4 [PMID 10835634, 12176910, 12575980, 12848851, 14609719, 15665042 and 88 more].
IRAK4 changes the state of IRAK1 [PMID 8599092, 10217414, 11923871, 11960013, 12217523, 12297423 and 11 more].
IRAK4 controls phosphorylation of IRAK1 [PMID 11960013, 12217523, 12620219, 12721283, 12893815, 14625308 and 5 more].
Found in complexes with one another: IL1A, IL1R1, IL1RAP, IRAK1, IRAK4, MYD88, TOLLIP [PMID 12217523, 12496252, 12620219, 12893815, 15561601].
Found in complexes with one another: IRAK1, IRAK4, MYD88, TLR4, TOLLIP, TRAF6 [PMID 10465784, 12217523, 12496252, 12620219].
Found in complexes with one another: IL1B, IL1R1, IL1RAP, IRAK1, IRAK4, MYD88, TOLLIP [PMID 12620219, 15561601].
Found in complexes with one another: ECSIT, IRAK1, MAP3K1, TRAF6 [PMID 10465784, 17344420].
Found in complexes with one another: CD14, LBP, LY96, TLR4 [PMID 12360211, 14609719, 14681455, 19252480, 33576548, 34180006].

Genes (15): CD14, ECSIT, IL1A, IL1B, IL1R1, IL1RAP, IRAK1, IRAK4, LBP, LY96, MAP3K1, MYD88, TLR4, TOLLIP, TRAF6
Small molecules (1): lipopolysaccharide

Pathway: Toll-like receptor signaling pathway (through ECSIT, MEKK1, MKKs, JNK cascade) ( Toll-like receptor signaling pathway (through ECSIT, MEKK1, MKKs, JNK cascade) )